Relations of Homo sapiens SCAMP1-AS1 in Comparative Toxicogenomics Database, through Pathway Commons
This database curates links between chemicals and genes. Its gene-to-gene pairs are inferred by rule, often only because both genes are linked to the same chemical, so the cited papers may not show a direct effect.

SCAMP1-AS1 has its expression controlled by NOG [PMID 27188386].
SCAMP1-AS1 is affected by acrylamide [PMID 32763439]; dorsomorphin [PMID 27188386]; doxorubicin [PMID 29803840]; methylmercury chloride [PMID 28001369]; phenylmercury acetate [PMID 26272509, 27188386]; sodium arsenite [PMID 29301061].